Elovl2, ELOVL fatty acid elongase 2 (Rattus norvegicus)

Lipid-related gene in the LIPID MAPS Proteome Database (LMP013575). Gene ID 498728. UniProt D4A612.

Alternate names: elongation of very long chain fatty acids protein 2; ELOVL FA elongase 2; 3-keto acyl-CoA synthase Elovl2; very-long-chain 3-oxoacyl-CoA synthase 2; elongation of very long chain fatty acids-like 2; elongation of very long chain fatty acids (FEN1/Elo2, SUR4/Elo3, yeast)-like 2;
Map Location: 17p12
EC Number: 2.3.1.199
Catalytic Activity: A very-long-chain acyl-CoA + malonyl-CoA = CoA + a very-long-chain 3-oxoacyl-CoA + CO(2)
Function: Condensing enzyme that catalyzes the synthesis of polyunsaturated very long chain fatty acid (n-6 and n-3 C18-, C20- and C22-PUFA)
Pathway: Lipid metabolism; polyunsaturated fatty acid biosynthesis
Similarity: Belongs to the ELO family
Subcellular Location: Endoplasmic reticulum membrane {ECO:0000305}; Multi-pass membrane protein .
KEGG pathways: Biosynthesis of unsaturated fatty acids; Fatty acid biosynthesis, elongation, endoplasmic reticulum; Fatty acid elongation; Fatty acid metabolism
Reactome pathways: alpha-linolenic acid (ALA) metabolism; alpha-linolenic (omega3) and linoleic (omega6) acid metabolism; Fatty acid, triacylglycerol, and ketone body metabolism; Fatty Acyl-CoA Biosynthesis; Linoleic acid (LA) metabolism; Metabolism; Metabolism of lipids and lipoproteins; Synthesis of very long-chain fatty acyl-CoAs; Triglyceride Biosynthesis
GO function: fatty acid elongase activity (IEA)
GO process: fatty acid elongation, polyunsaturated fatty acid (IEA); unsaturated fatty acid biosynthetic process (IEA); very long-chain fatty acid biosynthetic process (IEA)
GO component: endoplasmic reticulum (IEA); integral component of membrane (IEA)
Domains: ELO family